Organism: Laccaria bicolor (strain S238N-H82 / ATCC MYA-4686) (Bicoloured deceiver) (Laccaria laccata var. bicolor)

Sub-pathway: L-methionine from S-methyl-5-thio-alpha-D-ribose 1-phosphate
Step 1 of 6: Methylthioribose-1-phosphate isomerase, gene MRI1, UniProt B0D0U4, EC 5.3.1.23
  5-(methylsulfanyl)-alpha-D-ribose 1-phosphate = 5-(methylsulfanyl)-D-ribulose 1-phosphate [RHEA:19989]
  Location: Cytoplasm. Nucleus
  Evidence for the pathway: by sequence model
Step 2 of 6: Methylthioribulose-1-phosphate dehydratase, gene MDE1, UniProt B0CZ32, EC 4.2.1.109
  5-(methylsulfanyl)-D-ribulose 1-phosphate = 5-methylsulfanyl-2,3-dioxopentyl phosphate + H2O [RHEA:15549]
  Cofactors: Zn(2+)
  Location: Cytoplasm
  Evidence for the pathway: by sequence model

Pathway: L-methionine biosynthesis via salvage pathway (amino-acid biosynthesis) in Laccaria bicolor (strain S238N-H82 / ATCC MYA-4686) (Bicoloured deceiver) (Laccaria laccata var. bicolor).
